Compound: Gibberellin A5
KEGG compound C11871

Properties
  Formula: C19H22O5
  Exact mass: 330.1467
  Mol weight: 330.37

Reactions
  Gibberellin A20 <=> Gibberellin A5 (R06346, EC 1.14.11.-)
  Gibberellin A5 <=> Gibberellin A3 (R06347, EC 1.14.11.-)
  Gibberellin A5 <=> Gibberellin A6 (R06348)

Pathways
  Diterpenoid biosynthesis (map00904)
  Biosynthesis of secondary metabolites (map01110)

Classification
  Lipids > PR  Prenol lipids > PR01 Isoprenoids > PR0104 C20 isoprenoids (diterpenes) > PR010417 Gibberellins
  Phytochemical compounds > Terpenoids > Diterpenoids (C20) > Gibberellins

Cross-references
  CAS: 561-56-8
  PubChem: 14033
  LIPIDMAPS: LMPR0104170028
  KNApSAcK: C00000005
  NIKKAJI: J4.739B
